Snap91 (MGI:MGI:109132)
GO-CAM causal activity model. Organism: Mus musculus.

Annotated activities:
- Snap91 acts causally upstream of or within regulation of clathrin-dependent endocytosis [PMID 16254249]